Bst2: innate immunity interactions
Curated in InnateDB. Organism: Mus musculus.

Complex of 291 interactors (physical association; G3bp1 rna, Mug1 rna, Sepsecs rna, Kif24 rna, Rtn3 rna, Tmem210 rna, Bpifb5 rna, Bcas1 rna, Mamld1 rna, 4933411K16Rik rna, Mfge8 rna, Tead3 rna, Cope rna, P4htm rna, Dnttip1 rna, Rab11fip2 rna, Dnajc10 rna, Src rna, Fbxo28 rna, Fstl4 rna, Mrpl15 rna, Zc3h10 rna, Mob3b rna, Mt4 rna, Bdkrb1 rna, Hmox1 rna, 6030452D12Rik rna, Ubr3 rna, Ikbke rna, Ctnna1 rna, Dcaf7 rna, Kndc1 rna, Camk1g rna, Dcaf5 rna, Hira rna, Ranbp2 rna, Kpnb1 rna, Mink1 rna, BC025446 rna, 1700019G17Rik rna, Ddx17 rna, Taar9 rna, Pgf rna, Mapk8ip2 rna, Rps2 rna, Slc25a4 rna, Chid1 rna, Slc25a1 rna, Pycrl rna, Tmprss3 rna, Gm6460 rna, Draxin rna, Tnxb rna, Fus rna, Rangap1 rna, Stk17b rna, Gtpbp6 rna, Fgfr4 rna, Miox rna, 2310061C15Rik rna, Tnrc6c rna, Nlrc5 rna, Epn1 rna, Dlst rna, Neu1 rna, Asb13 rna, Rere rna, Luc7l2 rna, Srsf1 rna, Ccnc rna, Ebf4 rna, Chd4 rna, Mknk2 rna, Hadh rna, Scarf2 rna, 2310036O22Rik rna, Acsf2 rna, Cxcr4 rna, Ddi2 rna, Mtch2 rna, Zfp692 rna, Ifngr2 rna, March6 rna, Rundc3a rna, Snhg3 rna, Kpna2 rna, Sox15 rna, BC005537 rna, Hdac10 rna, Pcsk7 rna, Npm3 rna, Pfkl rna, Gabarap rna, Serpina10 rna, Ddx51 rna, Sdk2 rna, Csnk1g2 rna, Pi4ka rna, Rnf115 rna, Sumo3 rna, Gnpat rna, Masp2 rna, Tbrg4 rna, Vamp2 rna, Sdf2l1 rna, Alg9 rna, Cth rna, Parvg rna, Tssk5 rna, Sh3rf1 rna, Zranb2 rna, Sec24c rna, Recql5 rna, Psmd6 rna, Parl rna, Rsl24d1 rna, Rnf5 rna, Mdn1 rna, Rab4b rna, Rexo1 rna, Thumpd3 rna, Atp13a2 rna, Pou2af1 rna, Timm23 rna, Chd3 rna, Tmbim6 rna, Ifrd2 rna, Srsf5 rna, Gnas rna, Smg5 rna, Hnrnpab rna, Mal rna, Pex19 rna, Srpr rna, Rnf4 rna, Olfr1163 rna, Traf2 rna, Bap1 rna, Aspa rna, Shisa5 rna, Acaca rna, Ddx50 rna, Olfr684 rna, Rbx1 rna, Coq6 rna, Dtnb rna, Eif4g1 rna, Morc2a rna, Opn5 rna, Anapc2 rna, Lrrc33 rna, Rabggtb rna, Pdia6 rna, Tcf3 rna, Glt8d1 rna, Wdr61 rna, Inhbb rna, Adnp2 rna, Ilf3 rna, Ubp1 rna, Ranbp3 rna, R3hdm1 rna, Mcm7 rna, Xrn2 rna, Hiat1 rna, Mcm4 rna, Pa2g4 rna, P2rx4 rna, Dand5 rna, Slc29a1 rna, Elovl1 rna, Ccna2 rna, Rbm38 rna, Dtymk rna, Appbp2 rna, ORF61 rna, Mef2d rna, Mkrn1 rna, Tkt rna, Ddx49 rna, Dgkz rna, Amy1 rna, Nat10 rna, Ankzf1 rna, Cabin1 rna, Ptp4a2 rna, Lactb2 rna, Pml rna, Imp3 rna, Polr2d rna, Bst2 rna, Emd rna, 2010204K13Rik rna, D4Wsu53e rna, Lrrc71 rna, Rcl1 rna, Arhgap23 rna, Ahcy rna, Bhlhe40 rna, Cyb5r1 rna, Bag3 rna, Ivns1abp rna, Lphn1 rna, Ak2 rna, Spcs3 rna, Tug1 rna, Nedd8 rna, B4galt1 rna, Pitpnm2 rna, 2410001C21Rik rna, Actc1 rna, Rasal1 rna, Rnf123 rna, TDPOZ1 rna, 1300001I01Rik rna, Xrcc6bp1 rna, Rer1 rna, Cyb5b rna, Pcnp rna, Stmn1 rna, Nup62 rna, Gna11 rna, Ncapd2 rna, Dpp7 rna, Vipas39 rna, Arfgap1 rna, Cd72 rna, Mll2 rna, Klhdc2 rna, Mll3 rna, Rmnd1 rna, 2810008D09Rik rna, Wdr77 rna, Slc35c2 rna, Tlk2 rna, Pdcd6 rna, Irf3 rna, Rgl2 rna, Rrnad1 rna, Clk1 rna, BC005624 rna, Zcchc17 rna, Fermt3 rna, Dync1li1 rna, Ing4 rna, Ace rna, Mettl22 rna, Tef rna, Dnaja3 rna, Pafah1b3 rna, Pdcd11 rna, Atp2a1 rna, Sall1 rna, Ctsa rna, Atg4d rna, Rbm6 rna, Slc25a12 rna, Psmb7 rna, Dctn2 rna, Ino80 rna, Chtop rna, Fbxl3 rna, Bmi1 rna, Csnk1d rna, Arl1 rna, Clcn4-2 rna, Tuba3a rna, Oxct1 rna, Trim25 rna, Tbc1d23 rna, Pnp rna, Mbtd1 rna, Trim11 rna, Akt3 rna, Kif1c rna, Prpsap1 rna, Smap2 rna, Larp1 rna, Olfr456 rna, Supt4h1 rna, Spata2 rna, Uhrf1bp1l rna, Sae1 rna). rna immunoprecipitation, B cell, spleen, PMID 23553835